Pathway: chitin degradation
Organism: Salmonella dublin (strain CT_02021853)

Class: Glycan degradation

Member: Chitooligosaccharide deacetylase, gene chbG (SeD_A2027), UniProt B5FJC2, EC 3.5.1.105
  N,N'-diacetylchitobiose + H2O = N-acetyl-beta-D-glucosaminyl-(1->4)-D-glucosamine + acetate [RHEA:27469]
  diacetylchitobiose-6'-phosphate + H2O = N'-monoacetylchitobiose-6'-phosphate + acetate [RHEA:35083]
  Cofactors: Mg(2+)
  Location: Cytoplasm
  Evidence for the pathway: by sequence model
